CTCF: innate immunity interactions
Curated in InnateDB. Organism: Homo sapiens.

- APOB interacts with CTCF (physical association; APOB dna). electrophoretic mobility supershift assay, epithelial cell of lung, lung adenocarcinoma cell line, PMID 20877461
- CTCF interacts with CFTR (physical association). unspecified method, PMID 19129223; electrophoretic mobility supershift assay, epithelial cell, colorectal adenocarcinoma cell line, PMID 17696881; chromatin immunoprecipitation assays, epithelial cell, colorectal adenocarcinoma cell line, PMID 17696881
- CTCF interacts with IFNG (physical association). chromatin immunoprecipitation assays, T-helper 1 cell, PMID 19818655
- CTCF interacts with NOTCH3 (physical association; NOTCH3 dna). chromatin immunoprecipitation assay, T cell, acute lymphoblastic leukemia cell line, PMID 24984200
- IRAK2 interacts with CTCF (transcriptional regulation). chromatin immunoprecipitation assays, renal cell carcinoma cell, PMID 15670593
- MYC interacts with CTCF (physical association; MYC dna). unspecified method, PMID 8649389; unspecified method, PMID 11782357; unspecified method, PMID 12660164; chromatin immunoprecipitation assay, fibroblast, lung cell line, PMID 20877461
- RASSF1 interacts with CTCF (physical association; RASSF1 dna). electrophoretic mobility supershift assay, epithelial cell of lung, lung adenocarcinoma cell line, PMID 20877461
- ZMYND10 interacts with CTCF (physical association; ZMYND10 dna). chromatin immunoprecipitation assay, fibroblast, lung cell line, PMID 20877461